PDL32 (SGD:S000004693)
Organism: Saccharomyces cerevisiae S288C
Type: Gene Ontology causal activity model

Annotated activities:
- PDL32 acts in tRNA splicing, via endonucleolytic cleavage and ligation [author statement supported by traceable reference: PMID 15722447]
- PDL32 has no recorded molecular function [no data found: GO_REF:0000015]
Other statements:
- PDL32 has no recorded location [no data found: GO_REF:0000015]